Kinetic measurements of one enzymatic reaction
Homo sapiens: With oxygen as acceptor (EC 1.5.3), SMOX (Q9NWM0). Source: Metabolic stability of alpha-methylated polyamine derivatives and their use as substitutes for the natural polyamines (PMID 15611107).
  - forward direction; tissue liver; recombinant; pH 9.5, 37 °C; Vmax 3.833e-05 mol s^-1 g^-1, concentration(alpha-methylspermine) 1e-05 to 0.001 M, Km(alpha-methylspermine) 6.7e-05 M
  - forward direction; tissue liver; recombinant; pH 9.5, 37 °C; concentration(alpha-methylspermine) 1e-05 to 0.001 M, Vmax 1.833e-05 mol s^-1 g^-1, Km(alpha-methylspermine) 3.4e-05 M
Homo sapiens: spermine oxidase (EC 1.5.3.16), PAOX (Q6QHF9). Source: Metabolic stability of alpha-methylated polyamine derivatives and their use as substitutes for the natural polyamines (PMID 15611107).
  - forward direction; tissue liver; recombinant; pH 9.5, 37 °C; concentration(alpha-methylspermine) 1e-05 to 0.001 M, Vmax 8.833e-06 mol s^-1 g^-1, Km(alpha-methylspermine) 1.9e-05 M
  - forward direction; tissue liver; recombinant; pH 9.5, 37 °C; Km(alpha-methylspermine) 1.7e-05 M, Vmax 5.667e-06 mol s^-1 g^-1, concentration(alpha-methylspermine) 1e-05 to 0.001 M
  - forward direction; tissue liver; recombinant; pH 9.5, 37 °C; Km(alpha-methylspermine) 1.2e-05 M, concentration(alpha-methylspermine) 1e-05 to 0.001 M, Vmax 6.667e-05 mol s^-1 g^-1
  - forward direction; tissue liver; recombinant; pH 9.5, 37 °C; concentration(alpha-methylspermine) 1e-05 to 0.001 M, Km(alpha-methylspermine) 1.1e-05 M, Vmax 2.5e-05 mol s^-1 g^-1

Reaction: H2O + O2 + alpha-methylspermine <-> H2O2 + 3-Aminopropanal + alpha-methylspermidine (SABIO-RK)
MetaNetX Reaction: MNXR133434